Pathway figure: Sphingolipid metabolism in the development and progression of cancer: one cancer's help is another's hindrance
Paper: Sphingolipid metabolism in the development and progression of cancer: one cancer's help is another's hindrance. Antonia Piazzesi, et al. Mol Oncol. 2021 Dec;15(12):3256-3279. PMC8637577, F2
Possible Homo sapiens genes, matched automatically to the figure's text: GLTP, CERK, SMS, GALT, LPP, DES, SPNS2, ENDO1
Possible Mus musculus genes, matched automatically to the figure's text: Gltp, Cerk, Sms, Galt, Lpp, Des, Spl, Spns2

Caption: Schematic of prevalent locations and metabolic pathways of cellular sphingolipids. Ceramide is biosynthesized de novo in the endoplasmic reticulum (ER, purple, blue arrows). It is then translocated via the ceramide transport protein (CERT, black dotted arrows) to the site of sphingomyelin and ceramide‐1‐phosphate (C1P) formation in the trans‐Golgi network (TGN, purple) or via vesicular exocytotic membrane flow (black dashed arrows) to the site of glycosylation to glucosylceramide (GlcCer) in the Golgi compartment (blue) and more complex glycosphingolipids (GSL), including gangliosides (black dashed arrows). Note that only GM3 and GD3, the precursors of a‐ and b‐series of gangliosides, are generated in the Golgi, whereas all the following glycosylation steps are located to the TGN (lilac). Degradation of sphingolipids down to sphingosine occurs mainly in the lysosomal compartment (red arrows). Further metabolization of sphingosine is located to the ER, where it is first phosphorylated to sphingosine‐1‐phosphate (S1P) and then cleaved into ethanolamine phosphate and hexadecenal. Alternatively, S1P can be dephosphorylated back to sphingosine and further recycled to ceramide and all other sphingolipids via the salvage pathway (green dashed arrows). S1P generated in the plasma membrane by SK1 can be transported into the extracellular milieu via ATP‐binding cassette transporters (ABCt) or spinster homolog 2 (SPNS2) where it acts as a ligand of five G‐protein coupled receptors (S1PR1‐5). Transport of (glyco)sphingolipids occurs via vesicles (dashed black arrows) or transport proteins (dotted arrows). Note that sphingolipids are metabolized also in the plasma membrane, mitochondria, and nuclei. Abbreviations used are CPTP, C1P transport protein; GlcCerase, glucocerebrosidase; GLTP, glycolipid transport protein; and LPP, lipid phosphate phosphatase. All other abbreviations as in legend to Fig. .
